# 26S proteasome regulatory subunit N8
KEGG ortholog K03038
Symbol: PSMD7, RPN8

Pathways
  Proteasome (map03050)
  Alzheimer disease (map05010)
  Parkinson disease (map05012)
  Amyotrophic lateral sclerosis (map05014)
  Huntington disease (map05016)
  Spinocerebellar ataxia (map05017)
  Prion disease (map05020)
  Pathways of neurodegeneration - multiple diseases (map05022)
  Epstein-Barr virus infection (map05169)

Functional classification
  KEGG Orthology (KO) > Brite Hierarchies > Protein families: genetic information processing > Proteasome
  Proteasome > Eukaryotic proteasome > Regulatory particles > PA700 (19S proteasome) > non-ATPase subunits

Genes in model organisms
  Homo sapiens (human): PSMD7
  Mus musculus (house mouse): Psmd7
  Drosophila melanogaster (fruit fly): Rpn8
  Caenorhabditis elegans (nematode): rpn-8
  Saccharomyces cerevisiae (budding yeast): RPN8
  Arabidopsis thaliana (thale cress): MEE34, RPN8A
  Rattus norvegicus (rat): Psmd7
  Danio rerio (zebrafish): psmd7
  Schizosaccharomyces pombe (fission yeast): rpn8
  Oryza sativa japonica (Japanese rice): 4337291

References
  Holzl H et al. The regulatory complex of Drosophila melanogaster 26S proteasomes. Subunit composition and localization of a deubiquitylating enzyme. J Cell Biol 150:119-30 (2000) doi:10.1083/jcb.150.1.119
